Ortholog: monodechloroaminopyrrolnitrin synthase
KEGG ortholog K19981
Symbol: prnB

Reactions catalysed
* 7-Chloro-L-tryptophan + Oxygen <=> Monodechloroaminopyrrolnitrin + CO2 + 2 H2O (R11105)

Pathways
* Staurosporine biosynthesis (map00404)
* Metabolic pathways (map01100)
* Biosynthesis of secondary metabolites (map01110)

Modules
* Pyrrolnitrin biosynthesis, tryptophan => pyrrolnitrin (M00790)

References
* De Laurentis W et al. The second enzyme in pyrrolnitrin biosynthetic pathway is related to the heme-dependent dioxygenase superfamily. Biochemistry 46:12393-404 (2007) PMID:17924666
